GMEB2 (glucocorticoid modulatory element binding protein 2)
Signalling relations curated in SPIKE. Organism: Homo sapiens.

Interacts with: GMEB1 (IP) [PMID 16713569]; ATXN1 (IP) [PMID 16713569]